KLC3: pathway-derived functional interactions
Reactome functional interaction network. Organism: Homo sapiens.

- KLC3 is acted on by [catalysis] BACE1.
- KLC3 is acted on by [expression control] BATF, MEF2A, MEF2C, PAX5, SPI1, STAT3, TCF12, ZEB1.
- KLC3 is functionally linked, without direction, to [same complex, shared input] APP.